EC 4.2.3.180: pseudolaratriene synthase

Reaction catalysed:
- (2E,6E,10E)-geranylgeranyl diphosphate = pseudolaratriene + diphosphate
Comments:
- Isolated from the plant Pseudolarix amabilis (golden larch).
- The product is oxidized to pseudolaric acid B, a microtubule-destabilizing agent.
Class: Lyases (EC 4.-.-.-) > Carbon-oxygen lyases (EC 4.2.-.-) > Acting on phosphates (EC 4.2.3.-)
Rhea reactions: (2E,6E,10E)-geranylgeranyl diphosphate = pseudolaratriene + diphosphate (RHEA:54116)
Cofactors recorded on its proteins: Mg(2+) (1)
Pathways recorded on its proteins:
- Terpene metabolism (1)

Swiss-Prot proteins (1 in 1 organisms):
- Pseudolarix amabilis (Golden larch) (Pseudolarix kaempferi): TPS8 (A0A1L6Z3A0)
